Transport systems of one family in the Transporter Classification Database ().

CcmL shell protein of cyanobacterial carboxysomes, The protein is of 99 aas with two very moderately hydrophobic regions, the larger N-terminal region, and the shorter C-terminal region. It probably forms vertices in the carboxysome, a polyhedral inclusion where RuBisCO (ribulose bisphosphate carboxylase, rbcL-rbcS) is sequestered. It has been modeled to induce curvature upon insertion into an otherwise flat hexagonal molecular layer of CcmK subunits (Cameron et al. 2013).
Example: CcmL of Synechococcus elongatus (ATCC33912); also called Anacystis nodulans (R2)
Substrates: hydrogencarbonate
Protein: ccmL (Q03512) - Carboxysome shell vertex protein CcmL - Synechococcus elongatus (strain ATCC 33912 / PCC 7942 / FACHB-805) (Anacystis nidulans R2) - Carboxysome

EutN (CchB) shell protein of the ethanolamine utilization microcompartiment. It is of 99 aas with a broad region of hydrophobicity throughout the N-terminal regioni, and a shorter but more hydrophobic region at the C-terminus. It has been described by (Kinney et al. 2011). The ethanolamine (EA) catabolic bacterial microcompartment (BMC) probably concentrates low levels of ethanolamine catabolic enzymes, concentrates volatile reaction intermediates, keeps the level of toxic acetaldehyde low, generates enough acetyl-CoA to support cell growth, and maintains a pool of free coenzyme A (CoA) and NAD (Brinsmade et al. 2005; Kofoid et al. 1999).
Example: EutN of Salmonella enterica (subtype Typhimurium)
Substrates: ethanolamine
Protein: eutN (P41792) - Bacterial microcompartment shell vertex protein EutN - Salmonella typhimurium (strain LT2 / SGSC1412 / ATCC 700720) - Bacterial microcompartment

Substrates: hydrogencarbonate
Protein: csoS4A (O85043) - Carboxysome shell vertex protein CsoS4A - Halothiobacillus neapolitanus (strain ATCC 23641 / DSM 15147 / CIP 104769 / NCIMB 8539 / c2) (Thiobacillus neapolitanus)

Substrates: hydrogencarbonate
Protein: csoS4B (O85044) - Carboxysome shell vertex protein CsoS4B - Halothiobacillus neapolitanus (strain ATCC 23641 / DSM 15147 / CIP 104769 / NCIMB 8539 / c2) (Thiobacillus neapolitanus)

Name of this entry: The Bacterial Microcompartment Shell/Pore-forming Protein 5 (Pfam00936) (BMC-SP5) Family (TC 1.S.5).